Reaction: GDPmannose <-> GDPmannose (SABIO-RK)

Saccharomyces cerevisiae:
  GDPmannose => GDPmannose; 30 °C; concentration(GDPmannose) 0 to 6e-06 M, Vmax 8.167e-10 mol s^-1 g^-1, Km(GDPmannose) 3e-06 M